FHOD1 (Homo sapiens): relations recorded in Comparative Toxicogenomics Database
This database curates links between chemicals and genes. Its gene-to-gene pairs are inferred by rule, often only because both genes are linked to the same chemical, so the cited papers may not show a direct effect.

FHOD1 has its expression controlled by INS [PMID 28628672]; PIK3CA [PMID 20453058]; TGFB1 [PMID 30165855].
FHOD1 is affected by 17beta-estradiol [PMID 30165855]; 2,4,6-tribromophenol [PMID 31675489]; 2,4-dibromophenyl 2,4,6-tribromophenyl ether [PMID 31675489]; 2-methylcholine [PMID 21179406]; 3,3',5,5'-tetrabromobisphenol A [PMID 31675489]; 3-isobutyl-1-methyl-7H-xanthine [PMID 28628672]; Arsenic [PMID 25304211]; Arsenic Trioxide [PMID 20458559]; Bisphenol B [PMID 34186270]; CGP 52608 [PMID 28238834]; FR900359 [PMID 37730182]; N(alpha)-methyl-L-tryptophan [PMID 31054353]; aristolochic acid A [PMID 33212167]; benzo[a]pyrene [PMID 27901495]; bisphenol A [PMID 28628672, 31601247, 31675489]; caffeine [PMID 35688186]; clozapine [PMID 34122009]; cobalt dichloride [PMID 19320972]; coumarin [PMID 35688186]; cyclosporin A [PMID 25562108]; decabromodiphenyl ether [PMID 31675489]; dexamethasone [PMID 28628672]; diuron [PMID 35967413]; entinostat [PMID 27188386]; fulvestrant [PMID 31601247].
FHOD1 is affected by indometacin [PMID 28628672]; ivermectin [PMID 32959892]; lead(0) [PMID 31636367]; perfluorooctanoic acid [PMID 26879310]; sodium arsenite [PMID 34032870]; sunitinib [PMID 31533062]; temozolomide [PMID 31758290]; urethane [PMID 28818685]; valproic acid [PMID 23179753, 25979313].
FHOD1 is in a complex with RORA.